Immunoglobulin domain
Organism: Homo sapiens
Source: UniProt keyword, keyword

Members (748):
1. A1BG, ACAN, ADAMTSL1, ADGRA2, ADGRA3, ADGRF5, AGER, ALCAM, ALPK2, ALPK3, AMIGO1, AMIGO2, AMIGO3, AXL, B2M, BCAM, BCAN, BOC, BSG, BTLA, BTN1A1, BTN2A1, BTN2A2, BTN2A3P, BTN3A1, BTN3A2, BTN3A3, BTNL10P, BTNL2, BTNL3, BTNL8, BTNL9, CADM1, CADM2, CADM3, CADM4, CCDC141, CD101, CD160, CD19, CD1A, CD1B, CD1C, CD1D, CD1E, CD2, CD200, CD200R1L, CD22, CD226
2. CD244, CD274, CD276, CD28, CD300A, CD300E, CD300H, CD300LB, CD300LD, CD300LF, CD300LG, CD33, CD3E, CD3G, CD4, CD47, CD48, CD58, CD7, CD79A, CD79B, CD80, CD83, CD84, CD86, CD8A, CD8B, CD8B2, CD96, CDON, CEACAM1, CEACAM16, CEACAM18, CEACAM20, CEACAM21, CEACAM3, CEACAM4, CEACAM5, CEACAM6, CEACAM7, CEACAM8, CHL1, CILP, CILP2, CLMP, CNTFR, CNTN1, CNTN2, CNTN3, CNTN4
3. CNTN5, CNTN6, CRLF1, CRTAM, CSF1R, CSF3R, CTLA4, CXADR, DCC, DSCAM, DSCAML1, EMB, ERMAP, ESAM, F11R, FAM187A, FCAMR, FCAR, FCER1A, FCGR1A, FCGR1BP, FCGR2A, FCGR2B, FCGR2C, FCGR3A, FCGR3B, FCGRT, FCMR, FCRL1, FCRL2, FCRL3, FCRL4, FCRL5, FCRL6, FCRLA, FCRLB, FGFR1, FGFR2, FGFR3, FGFR4, FGFRL1, FLT1, FLT3, FLT4, FSTL4, FSTL5, GP6, GPA33, HAPLN1, HAPLN2
4. HAPLN3, HAPLN4, HAVCR1, HAVCR2, HEPACAM, HEPACAM2, HHLA2, HLA-A, HLA-DMB, HMCN1, HMCN2, HSPG2, ICAM1, ICAM2, ICAM3, ICAM4, ICAM5, ICOS, ICOSLG, IFNGR1, IGDCC3, IGDCC4, IGFBP7, IGFBPL1, IGFN1, IGHA1, IGHA2, IGHD, IGHD1-1, IGHE, IGHG1, IGHG2, IGHG3, IGHG4, IGHM, IGHV1-18, IGHV1-2, IGHV1-24, IGHV1-3, IGHV1-38-4, IGHV1-45, IGHV1-46, IGHV1-58, IGHV1-69, IGHV1-69-2, IGHV1-69D, IGHV1-8, IGHV2-26, IGHV2-5, IGHV2-70
5. IGHV2-70D, IGHV3-11, IGHV3-13, IGHV3-15, IGHV3-16, IGHV3-20, IGHV3-21, IGHV3-23, IGHV3-30, IGHV3-30-3, IGHV3-30-5, IGHV3-33, IGHV3-35, IGHV3-38, IGHV3-38-3, IGHV3-43, IGHV3-43D, IGHV3-48, IGHV3-49, IGHV3-53, IGHV3-64, IGHV3-64D, IGHV3-66, IGHV3-7, IGHV3-72, IGHV3-73, IGHV3-74, IGHV3-9, IGHV4-28, IGHV4-30-2, IGHV4-30-4, IGHV4-31, IGHV4-34, IGHV4-38-2, IGHV4-39, IGHV4-4, IGHV4-59, IGHV4-61, IGHV5-10-1, IGHV5-51, IGHV6-1, IGHV7-4-1, IGHV7-81, IGHV8-51-1, IGKC, IGKV1-12, IGKV1-13, IGKV1-16, IGKV1-17, IGKV1-27
6. IGKV1-33, IGKV1-37, IGKV1-39, IGKV1-5, IGKV1-6, IGKV1-8, IGKV1-9, IGKV1D-12, IGKV1D-13, IGKV1D-16, IGKV1D-17, IGKV1D-33, IGKV1D-37, IGKV1D-39, IGKV1D-42, IGKV1D-43, IGKV1D-8, IGKV2-24, IGKV2-28, IGKV2-29, IGKV2-30, IGKV2-40, IGKV2D-24, IGKV2D-26, IGKV2D-28, IGKV2D-29, IGKV2D-30, IGKV2D-40, IGKV3-11, IGKV3-15, IGKV3-20, IGKV3-7, IGKV3D-11, IGKV3D-15, IGKV3D-20, IGKV3D-7, IGKV4-1, IGKV5-2, IGKV6-21, IGKV6D-21, IGKV6D-41, IGLC1, IGLC2, IGLC3, IGLC6, IGLC7, IGLL1, IGLL5, IGLON5, IGLV1-36
7. IGLV1-40, IGLV1-44, IGLV1-47, IGLV1-50, IGLV1-51, IGLV10-54, IGLV11-55, IGLV2-11, IGLV2-14, IGLV2-18, IGLV2-23, IGLV2-33, IGLV2-8, IGLV3-1, IGLV3-10, IGLV3-12, IGLV3-16, IGLV3-19, IGLV3-21, IGLV3-22, IGLV3-25, IGLV3-27, IGLV3-32, IGLV3-9, IGLV4-3, IGLV4-60, IGLV4-69, IGLV5-37, IGLV5-39, IGLV5-45, IGLV5-48, IGLV5-52, IGLV6-57, IGLV7-43, IGLV7-46, IGLV8-61, IGLV9-49, IGSF1, IGSF10, IGSF11, IGSF21, IGSF22, IGSF23, IGSF3, IGSF5, IGSF6, IGSF8, IGSF9, IGSF9B, IL11RA
8. IL12B, IL18BP, IL18R1, IL18RAP, IL1R1, IL1R2, IL1RAP, IL1RAPL1, IL1RAPL2, IL1RL1, IL1RL2, IL6R, IL6ST, ILDR1, ILDR2, ISLR, ISLR2, IZUMO1, JAM2, JAM3, JAML, KALRN, KAZALD1, KDR, KIR2DL1, KIR2DL2, KIR2DL3, KIR2DL4, KIR2DL5A, KIR2DL5B, KIR2DS1, KIR2DS2, KIR2DS3, KIR2DS4, KIR2DS5, KIR3DL1, KIR3DL2, KIR3DL3, KIR3DS1, KIR3DX1, KIRREL1, KIRREL2, KIRREL3, KIT, L1CAM, LAG3, LAIR1, LAIR2, LEPR, LILRA1
9. LILRA2, LILRA3, LILRA4, LILRA5, LILRA6, LILRB1, LILRB2, LILRB3, LILRB4, LILRB5, LINGO1, LINGO2, LINGO3, LINGO4, LRFN1, LRFN2, LRFN3, LRFN4, LRFN5, LRIG1, LRIG2, LRIG3, LRIT1, LRIT2, LRIT3, LRRC24, LRRC4, LRRC4B, LRRC4C, LRRN1, LRRN2, LRRN3, LSAMP, LSR, LY6G6F, LY9, MADCAM1, MAG, MALT1, MCAM, MDGA1, MDGA2, MERTK, MFAP3, MFAP3L, MICA, MICB, MILR1, MMP23B, MOG
10. MPZ, MPZL1, MPZL2, MPZL3, MR1, MUSK, MXRA8, MYBPC1, MYBPC2, MYBPC3, MYBPH, MYBPHL, MYLK, MYOM1, MYOM2, MYOM3, MYOT, MYPN, NCAM1, NCAM2, NCAN, NCR1, NCR2, NCR3, NCR3LG1, NECTIN1, NECTIN2, NECTIN3, NECTIN4, NEGR1, NEO1, NEXN, NFAM1, NFASC, NPHS1, NPTN, NRCAM, NRG1, NRG2, NTM, NTRK1, NTRK2, NTRK3, OBSCN, OBSL1, OPCML, OSCAR, P0DOX2, P0DOX3, P0DOX4
11. P0DOX5, P0DOX6, P0DOX7, P0DOX8, PALLD, PAPLN, PDCD1, PDCD1LG2, PDGFRA, PDGFRB, PDGFRL, PECAM1, PIGR, PILRA, PILRB, PRTG, PSG1, PSG11, PSG2, PSG3, PSG4, PSG5, PSG6, PSG7, PSG8, PSG9, PTGFRN, PTK7, PTPRD, PTPRF, PTPRK, PTPRM, PTPRS, PTPRT, PTPRU, PVR, PXDN, PXDNL, ROBO1, ROBO2, ROBO3, ROBO4, ROR1, ROR2, SCN1B, SCN2B, SCN3B, SCN4B, SDK1, SDK2
12. SEMA3A, SEMA3B, SEMA3C, SEMA3D, SEMA3E, SEMA3F, SEMA3G, SEMA4A, SEMA4B, SEMA4C, SEMA4D, SEMA4F, SEMA4G, SEMA7A, SIGIRR, SIGLEC1, SIGLEC10, SIGLEC11, SIGLEC12, SIGLEC14, SIGLEC15, SIGLEC16, SIGLEC5, SIGLEC6, SIGLEC7, SIGLEC8, SIGLEC9, SIRPA, SIRPB1, SIRPB2, SIRPD, SIRPG, SLAMF1, SLAMF6, SLAMF7, SLAMF8, SLAMF9, SPACA6, SPEG, SPEGNB, TAPBP, TAPBPL, TARM1, TEK, THY1, TIE1, TIGIT, TIMD4, TMEM25, TMEM81
13. TMIGD1, TMIGD2, TRAV1-1, TRAV1-2, TRAV10, TRAV12-1, TRAV12-2, TRAV12-3, TRAV13-1, TRAV13-2, TRAV14DV4, TRAV16, TRAV17, TRAV18, TRAV19, TRAV2, TRAV20, TRAV21, TRAV22, TRAV23DV6, TRAV24, TRAV25, TRAV26-1, TRAV26-2, TRAV27, TRAV29DV5, TRAV3, TRAV30, TRAV34, TRAV35, TRAV36DV7, TRAV38-1, TRAV38-2DV8, TRAV39, TRAV4, TRAV40, TRAV41, TRAV5, TRAV6, TRAV7, TRAV8-1, TRAV8-2, TRAV8-3, TRAV8-4, TRAV8-6, TRAV9-1, TRAV9-2, TRBC1, TRBC2, TRBV10-1
14. TRBV10-2, TRBV10-3, TRBV11-1, TRBV11-2, TRBV11-3, TRBV12-3, TRBV12-4, TRBV12-5, TRBV13, TRBV14, TRBV16, TRBV17, TRBV18, TRBV19, TRBV2, TRBV20-1, TRBV23-1, TRBV24-1, TRBV25-1, TRBV27, TRBV28, TRBV29-1, TRBV3-1, TRBV30, TRBV4-1, TRBV4-2, TRBV4-3, TRBV5-1, TRBV5-3, TRBV5-4, TRBV5-5, TRBV5-6, TRBV5-7, TRBV5-8, TRBV6-1, TRBV6-2, TRBV6-3, TRBV6-4, TRBV6-5, TRBV6-6, TRBV6-7, TRBV6-8, TRBV6-9, TRBV7-1, TRBV7-2, TRBV7-3, TRBV7-4, TRBV7-6, TRBV7-7, TRBV7-8
15. TRBV7-9, TRBV9, TRDV1, TRDV2, TRDV3, TREM1, TREM2, TREML1, TREML2, TREML4, TRGC1, TRGC2, TRGV1, TRGV10, TRGV11, TRGV2, TRGV3, TRGV4, TRGV5, TRGV8, TRGV9, TRIO, TTN, TYRO3, UNC5A, UNC5B, UNC5C, UNC5D, VCAM1, VCAN, VPREB1, VPREB3, VSIG1, VSIG10, VSIG10L, VSIG10L2, VSIG2, VSIG4, VSIG8, VSIR, VSTM1, VSTM2A, VSTM2B, VSTM2L, VSTM4, VTCN1, WFIKKN1, WFIKKN2